Organism: Homo sapiens

Regulation collected from pathway and interaction resources:
CDK2 (Cyclin-dependent kinase 2) activates [this gene product] [BioGRID, HINT, HPRD, IntAct, Lit-BM-17, PhosphoPoint, SPIKE, Wang; PMID 33876395, 15178429, 21952639, 17145710]
BIRC6+RPS27A complex activates [this gene product] [SIGNOR; PMID 34199813]
BIRC6+UBA52 complex activates [this gene product] [SIGNOR; PMID 34199813]
BIRC6+UBB complex activates [this gene product] [SIGNOR; PMID 34199813]
BIRC6+UBC complex activates [this gene product] [SIGNOR; PMID 34199813]
RPS27A+UBE2A complex activates [this gene product] [SIGNOR; PMID 34199813]
RPS27A+UBE2B complex activates [this gene product] [SIGNOR; PMID 34199813]
RPS27A+UBE2C complex activates [this gene product] [SIGNOR; PMID 34199813]
RPS27A+UBE2D1 complex activates [this gene product] [SIGNOR; PMID 34199813]
RPS27A+UBE2D2 complex activates [this gene product] [SIGNOR; PMID 34199813]
RPS27A+UBE2D3 complex activates [this gene product] [SIGNOR; PMID 34199813]
RPS27A+UBE2D4 complex activates [this gene product] [SIGNOR; PMID 34199813]
RPS27A+UBE2E1 complex activates [this gene product] [SIGNOR; PMID 34199813]
RPS27A+UBE2E2 complex activates [this gene product] [SIGNOR; PMID 34199813]
RPS27A+UBE2E3 complex activates [this gene product] [SIGNOR; PMID 34199813]
RPS27A+UBE2G1 complex activates [this gene product] [SIGNOR; PMID 34199813]
RPS27A+UBE2G2 complex activates [this gene product] [SIGNOR; PMID 34199813]
RPS27A+UBE2H complex activates [this gene product] [SIGNOR; PMID 34199813]
RPS27A+UBE2I complex activates [this gene product] [SIGNOR; PMID 34199813]
RPS27A+UBE2J1 complex activates [this gene product] [SIGNOR; PMID 34199813]
RPS27A+UBE2J2 complex activates [this gene product] [SIGNOR; PMID 34199813]
RPS27A+UBE2K complex activates [this gene product] [SIGNOR; PMID 34199813]
RPS27A+UBE2L3 complex activates [this gene product] [SIGNOR; PMID 34199813]
RPS27A+UBE2L5 complex activates [this gene product] [SIGNOR; PMID 34199813]
RPS27A+UBE2L6 complex activates [this gene product] [SIGNOR; PMID 34199813]
RPS27A+UBE2M complex activates [this gene product] [SIGNOR; PMID 34199813]
RPS27A+UBE2N complex activates [this gene product] [SIGNOR; PMID 34199813]
RPS27A+UBE2NL complex activates [this gene product] [SIGNOR; PMID 34199813]
RPS27A+UBE2Q1 complex activates [this gene product] [SIGNOR; PMID 34199813]
RPS27A+UBE2Q2 complex activates [this gene product] [SIGNOR; PMID 34199813]
RPS27A+UBE2R2 complex activates [this gene product] [SIGNOR; PMID 34199813]
RPS27A+UBE2S complex activates [this gene product] [SIGNOR; PMID 34199813]
RPS27A+UBE2T complex activates [this gene product] [SIGNOR; PMID 34199813]
RPS27A+UBE2U complex activates [this gene product] [SIGNOR; PMID 34199813]
RPS27A+UBE2V1 complex activates [this gene product] [SIGNOR; PMID 34199813]
RPS27A+UBE2V2 complex activates [this gene product] [SIGNOR; PMID 34199813]
RPS27A+UBE2W complex activates [this gene product] [SIGNOR; PMID 34199813]
RPS27A+UBE2Z complex activates [this gene product] [SIGNOR; PMID 34199813]
UBA52+UBE2A complex activates [this gene product] [SIGNOR; PMID 34199813]
UBA52+UBE2B complex activates [this gene product] [SIGNOR; PMID 34199813]
UBA52+UBE2C complex activates [this gene product] [SIGNOR; PMID 34199813]
UBA52+UBE2D1 complex activates [this gene product] [SIGNOR; PMID 34199813]
UBA52+UBE2D2 complex activates [this gene product] [SIGNOR; PMID 34199813]
UBA52+UBE2D3 complex activates [this gene product] [SIGNOR; PMID 34199813]
UBA52+UBE2D4 complex activates [this gene product] [SIGNOR; PMID 34199813]
UBA52+UBE2E1 complex activates [this gene product] [SIGNOR; PMID 34199813]
UBA52+UBE2E2 complex activates [this gene product] [SIGNOR; PMID 34199813]
UBA52+UBE2E3 complex activates [this gene product] [SIGNOR; PMID 34199813]
UBA52+UBE2G1 complex activates [this gene product] [SIGNOR; PMID 34199813]
UBA52+UBE2G2 complex activates [this gene product] [SIGNOR; PMID 34199813]
UBA52+UBE2H complex activates [this gene product] [SIGNOR; PMID 34199813]
UBA52+UBE2I complex activates [this gene product] [SIGNOR; PMID 34199813]
UBA52+UBE2J1 complex activates [this gene product] [SIGNOR; PMID 34199813]
UBA52+UBE2J2 complex activates [this gene product] [SIGNOR; PMID 34199813]
UBA52+UBE2K complex activates [this gene product] [SIGNOR; PMID 34199813]
UBA52+UBE2L3 complex activates [this gene product] [SIGNOR; PMID 34199813]
UBA52+UBE2L5 complex activates [this gene product] [SIGNOR; PMID 34199813]
UBA52+UBE2L6 complex activates [this gene product] [SIGNOR; PMID 34199813]
UBA52+UBE2M complex activates [this gene product] [SIGNOR; PMID 34199813]
UBA52+UBE2N complex activates [this gene product] [SIGNOR; PMID 34199813]
UBA52+UBE2NL complex activates [this gene product] [SIGNOR; PMID 34199813]
UBA52+UBE2Q1 complex activates [this gene product] [SIGNOR; PMID 34199813]
UBA52+UBE2Q2 complex activates [this gene product] [SIGNOR; PMID 34199813]
UBA52+UBE2R2 complex activates [this gene product] [SIGNOR; PMID 34199813]
UBA52+UBE2S complex activates [this gene product] [SIGNOR; PMID 34199813]
UBA52+UBE2T complex activates [this gene product] [SIGNOR; PMID 34199813]
UBA52+UBE2U complex activates [this gene product] [SIGNOR; PMID 34199813]
UBA52+UBE2V1 complex activates [this gene product] [SIGNOR; PMID 34199813]
UBA52+UBE2V2 complex activates [this gene product] [SIGNOR; PMID 34199813]
UBA52+UBE2W complex activates [this gene product] [SIGNOR; PMID 34199813]
UBA52+UBE2Z complex activates [this gene product] [SIGNOR; PMID 34199813]
UBB+UBE2A complex activates [this gene product] [SIGNOR; PMID 34199813]
UBB+UBE2B complex activates [this gene product] [SIGNOR; PMID 34199813]
UBB+UBE2C complex activates [this gene product] [SIGNOR; PMID 34199813]
UBB+UBE2D1 complex activates [this gene product] [SIGNOR; PMID 34199813]
UBB+UBE2D2 complex activates [this gene product] [SIGNOR; PMID 34199813]
UBB+UBE2D3 complex activates [this gene product] [SIGNOR; PMID 34199813]
UBB+UBE2D4 complex activates [this gene product] [SIGNOR; PMID 34199813]
UBB+UBE2E1 complex activates [this gene product] [SIGNOR; PMID 34199813]
UBB+UBE2E2 complex activates [this gene product] [SIGNOR; PMID 34199813]
UBB+UBE2E3 complex activates [this gene product] [SIGNOR; PMID 34199813]
UBB+UBE2G1 complex activates [this gene product] [SIGNOR; PMID 34199813]
UBB+UBE2G2 complex activates [this gene product] [SIGNOR; PMID 34199813]
UBB+UBE2H complex activates [this gene product] [SIGNOR; PMID 34199813]
UBB+UBE2I complex activates [this gene product] [SIGNOR; PMID 34199813]
UBB+UBE2J1 complex activates [this gene product] [SIGNOR; PMID 34199813]
UBB+UBE2J2 complex activates [this gene product] [SIGNOR; PMID 34199813]
UBB+UBE2K complex activates [this gene product] [SIGNOR; PMID 34199813]
UBB+UBE2L3 complex activates [this gene product] [SIGNOR; PMID 34199813]
UBB+UBE2L5 complex activates [this gene product] [SIGNOR; PMID 34199813]
UBB+UBE2L6 complex activates [this gene product] [SIGNOR; PMID 34199813]
UBB+UBE2M complex activates [this gene product] [SIGNOR; PMID 34199813]
UBB+UBE2N complex activates [this gene product] [SIGNOR; PMID 34199813]
UBB+UBE2NL complex activates [this gene product] [SIGNOR; PMID 34199813]
UBB+UBE2Q1 complex activates [this gene product] [SIGNOR; PMID 34199813]
UBB+UBE2Q2 complex activates [this gene product] [SIGNOR; PMID 34199813]
UBB+UBE2R2 complex activates [this gene product] [SIGNOR; PMID 34199813]
UBB+UBE2S complex activates [this gene product] [SIGNOR; PMID 34199813]
UBB+UBE2T complex activates [this gene product] [SIGNOR; PMID 34199813]
UBB+UBE2U complex activates [this gene product] [SIGNOR; PMID 34199813]
UBB+UBE2V1 complex activates [this gene product] [SIGNOR; PMID 34199813]
UBB+UBE2V2 complex activates [this gene product] [SIGNOR; PMID 34199813]
UBB+UBE2W complex activates [this gene product] [SIGNOR; PMID 34199813]
UBB+UBE2Z complex activates [this gene product] [SIGNOR; PMID 34199813]
UBC+UBE2A complex activates [this gene product] [SIGNOR; PMID 34199813]
UBC+UBE2B complex activates [this gene product] [SIGNOR; PMID 34199813]
UBC+UBE2C complex activates [this gene product] [SIGNOR; PMID 34199813]
UBC+UBE2D1 complex activates [this gene product] [SIGNOR; PMID 34199813]
UBC+UBE2D2 complex activates [this gene product] [SIGNOR; PMID 34199813]
UBC+UBE2D3 complex activates [this gene product] [SIGNOR; PMID 34199813]
UBC+UBE2D4 complex activates [this gene product] [SIGNOR; PMID 34199813]
UBC+UBE2E1 complex activates [this gene product] [SIGNOR; PMID 34199813]
UBC+UBE2E2 complex activates [this gene product] [SIGNOR; PMID 34199813]
UBC+UBE2E3 complex activates [this gene product] [SIGNOR; PMID 34199813]
UBC+UBE2G1 complex activates [this gene product] [SIGNOR; PMID 34199813]
UBC+UBE2G2 complex activates [this gene product] [SIGNOR; PMID 34199813]
UBC+UBE2H complex activates [this gene product] [SIGNOR; PMID 34199813]
UBC+UBE2I complex activates [this gene product] [SIGNOR; PMID 34199813]
UBC+UBE2J1 complex activates [this gene product] [SIGNOR; PMID 34199813]
UBC+UBE2J2 complex activates [this gene product] [SIGNOR; PMID 34199813]
UBC+UBE2K complex activates [this gene product] [SIGNOR; PMID 34199813]
UBC+UBE2L3 complex activates [this gene product] [SIGNOR; PMID 34199813]
UBC+UBE2L5 complex activates [this gene product] [SIGNOR; PMID 34199813]
UBC+UBE2L6 complex activates [this gene product] [SIGNOR; PMID 34199813]
UBC+UBE2M complex activates [this gene product] [SIGNOR; PMID 34199813]
UBC+UBE2N complex activates [this gene product] [SIGNOR; PMID 34199813]
UBC+UBE2NL complex activates [this gene product] [SIGNOR; PMID 34199813]
UBC+UBE2Q1 complex activates [this gene product] [SIGNOR; PMID 34199813]
UBC+UBE2Q2 complex activates [this gene product] [SIGNOR; PMID 34199813]
UBC+UBE2R2 complex activates [this gene product] [SIGNOR; PMID 34199813]
UBC+UBE2S complex activates [this gene product] [SIGNOR; PMID 34199813]
UBC+UBE2T complex activates [this gene product] [SIGNOR; PMID 34199813]
UBC+UBE2U complex activates [this gene product] [SIGNOR; PMID 34199813]
UBC+UBE2V1 complex activates [this gene product] [SIGNOR; PMID 34199813]
UBC+UBE2V2 complex activates [this gene product] [SIGNOR; PMID 34199813]
UBC+UBE2W complex activates [this gene product] [SIGNOR; PMID 34199813]
UBC+UBE2Z complex activates [this gene product] [SIGNOR; PMID 34199813]
AR (Androgen receptor) regulates transcription of [this gene product] [HTRIdb; PMID 20610535]
FOXP3 (Forkhead box protein P3) regulates transcription of [this gene product] [HTRIdb; PMID 20554955]
PRDM14 (PR domain zinc finger protein 14) regulates transcription of [this gene product] [HOCOMOCO, PAZAR, DoRothEA confidence C; PMID 20953172]
hsa-let-7a targets the mRNA of [this gene product] [miR2Disease, miRTarBase, miRecords; PMID 19818775, 22018986]
Binding partners, no direction known: SMAD4 [HPRD, SPIKE; PMID 15231748]; UBE2D3 [HINT, SPIKE; PMID 30392931, 19690564]; [this gene product] [HINT, HPRD; PMID 14741369, 24813944, 29506131]

Intercellular roles and location: intracellular

Target: UHRF2
Identifier: Q96PU4
Protein name: E3 ubiquitin-protein ligase UHRF2